LldR regulon
Arthrobacter aurescens TC1, RegPrecise 3

Biological process: Lactate utilization
Effector: L-lactate
Regulator family: GntR/Others
Regulator locus tag: AAur_3323
Regulog: LldR - Micrococcineae
Regulator type: Transcription factor
Size: 2 genes in 2 operons
Method: comparative genomics reconstruction; positions are relative to the first gene's start codon

Regulated operons:
- lldR. Sites: TGTGGTCTAACCACA at -57 (score 6); TGTGGTTGGACCACA at -32 (score 5.8). Genes: lldR (AAur_3323): Lactate-responsive regulator LldR in Actinobacteria, GntR family.
- lldD. Sites: TGTGGTCCAACCACA at -136 (score 5.8); TGTGGTTAGACCACA at -111 (score 6). Genes: lldD (AAur_3324): L-lactate dehydrogenase (EC 1.1.2.3).
